Curated chemical-gene interactions, Comparative Toxicogenomics Database
Organism: Homo sapiens

The compound binds to protein:
- ESR1, VDR (PMID 32278787)

The compound results in decreased expression of protein:
- ESR1, ESR2 (PMID 15118252)

The compound results in increased expression of mRNA:
- TFF1 (PMID 10064545)
- WNT10B (PMID 12437293)

Interactions in context:
- the compound inhibits the reaction [pregna-4,17-diene-3,16-dione results in decreased activity of NR1H4 protein] (PMID 25257666)
- the compound affects the localization of and results in increased activity of NR1I3 protein (PMID 30247703)
- ICI 164384 inhibits the reaction [the compound results in increased expression of TFF1 mRNA] (PMID 10064545)

Compound: phenothrin (MeSH C006166)
